Pathway: L-cysteine biosynthesis
Organism: Staphylococcus haemolyticus

Class: Amino-acid biosynthesis

Sub-pathway: L-cysteine from L-serine
Step 2 of 2: Cysteine synthase, gene cysK, UniProt Q59918, EC 2.5.1.47
  O-acetyl-L-serine + hydrogen sulfide = L-cysteine + acetate [RHEA:14829]
  Cofactors: pyridoxal 5'-phosphate
